Organism: Mus musculus

Ligands in cell-cell communication lists:
Npb (Neuropeptide B): listed by Yuzwa 2016

Receptor: NPBW2